Particulate Matter (part 38 of 42)
Mus musculus, Comparative Toxicogenomics Database, MeSH D052638

- [[Vehicle Emissions results in increased abundance of Particulate Matter] which affects DNA methylation on cytosine within a CG sequence] which affects the methylation of GRB10 intron, in Myocytes, Cardiac, Cells, Cultured (PMID 30975218)
- [[Vehicle Emissions results in increased abundance of Particulate Matter] which affects DNA methylation on cytosine within a CG sequence] which affects the methylation of H13 intron, in Myocytes, Cardiac, Cells, Cultured (PMID 30975218)
- [[Vehicle Emissions results in increased abundance of Particulate Matter] which affects DNA methylation on cytosine within a CG sequence] which affects the methylation of MID1 intron, in Myocytes, Cardiac, Cells, Cultured (PMID 30975218)
- [[Vehicle Emissions results in increased abundance of Particulate Matter] which affects DNA methylation on cytosine within a CG sequence] which affects the methylation of UNC45B intron, in Myocytes, Cardiac, Cells, Cultured (PMID 30975218)
- [[Vehicle Emissions results in increased abundance of Particulate Matter] which affects DNA methylation on cytosine within a CG sequence] which affects the methylation of ZFP444 exon, in Myocytes, Cardiac, Cells, Cultured (PMID 30975218)
- [[Vehicle Emissions results in increased abundance of Particulate Matter] which affects DNA methylation on cytosine within a CG sequence] which affects the methylation of ZFP982 intron, in Myocytes, Cardiac, Cells, Cultured (PMID 30975218)
- Acetylcysteine inhibits the reaction [[[Air Pollutants results in increased abundance of Particulate Matter] which results in increased DNA modification] which results in increased abundance of 8-Hydroxy-2'-Deoxyguanosine], in Lung (PMID 29753072)
- Acetylcysteine inhibits the reaction [PRKAA2 protein affects the reaction [[[Air Pollutants results in increased abundance of Particulate Matter] which results in increased DNA modification] which results in increased abundance of 8-Hydroxy-2'-Deoxyguanosine]], in Lung (PMID 29753072)
- [Air Pollutants results in increased abundance of Particulate Matter] which results in increased DNA modification, in Lung (PMID 29753072)
- [Air Pollutants results in increased abundance of Particulate Matter] which results in increased DNA modification, in Heart (PMID 29753072)
- [[Air Pollutants results in increased abundance of Particulate Matter] which results in increased DNA modification] which results in increased abundance of 8-Hydroxy-2'-Deoxyguanosine, in Lung (PMID 29753072)
- [[Air Pollutants results in increased abundance of Particulate Matter] which results in increased DNA modification] which results in increased abundance of 8-Hydroxy-2'-Deoxyguanosine, in Heart (PMID 29753072)
- Particulate Matter results in increased DNA modification, in Serum (PMID 37782690)
- [Particulate Matter results in increased DNA modification] which results in increased abundance of 8-Hydroxy-2'-Deoxyguanosine, in Serum (PMID 37782690)
- PRKAA2 protein affects the reaction [[[Air Pollutants results in increased abundance of Particulate Matter] which results in increased DNA modification] which results in increased abundance of 8-Hydroxy-2'-Deoxyguanosine], in Lung (PMID 29753072)
- PRKAA2 protein affects the reaction [[[Air Pollutants results in increased abundance of Particulate Matter] which results in increased DNA modification] which results in increased abundance of 8-Hydroxy-2'-Deoxyguanosine], in Heart (PMID 29753072)
- Particulate Matter results in decreased DNA repair, in Lung (PMID 37782690)
- [Air Pollutants results in increased abundance of Particulate Matter] which affects dopamine metabolic process, in Urine (PMID 33241196)
- [[Air Pollutants results in increased abundance of Particulate Matter] which affects dopamine metabolic process] which results in increased abundance of Dopamine, in Urine (PMID 33241196)
- [Vehicle Emissions results in increased abundance of Particulate Matter] which results in decreased embryonic placenta morphogenesis, in Placenta (PMID 34609516)
- [Air Pollutants results in increased abundance of Particulate Matter] which results in decreased energy reserve metabolic process, in Body Regions (PMID 25358444)
- N-(3,5-bis(trifluoromethyl)phenyl)-5-chloro-2-hydroxybenzamide inhibits the reaction [[Air Pollutants results in increased abundance of Particulate Matter] which results in decreased energy reserve metabolic process], in Body Regions (PMID 25358444)
- Particulate Matter promotes the reaction [Antigens, Dermatophagoides results in increased eosinophil activation involved in immune response], in Lung, Eosinophils (PMID 29846732)
- [Vehicle Emissions results in increased abundance of Particulate Matter] promotes the reaction [OVAL protein results in increased eosinophil extravasation], in Lung, Eosinophils (PMID 24365139)
- Decitabine inhibits the reaction [[Particulate Matter results in increased susceptibility to OVAL protein] which affects eosinophil homeostasis], in Lung, Eosinophils (PMID 28495853)
- [Particulate Matter results in increased susceptibility to OVAL protein] which affects eosinophil homeostasis, in Lung, Eosinophils (PMID 28495853)
- [[Air Pollutants results in increased abundance of Particulate Matter] which co-treated with Ovalbumin] results in increased eosinophil migration, in Lung (PMID 36068749)
- [Air Pollutants results in increased abundance of Particulate Matter] which results in increased eosinophil migration, in Nasal Mucosa (PMID 29679058)
- [[Air Pollutants results in increased abundance of Particulate Matter] which results in increased leukocyte migration involved in inflammatory response] which results in increased eosinophil migration, in Lung (PMID 33780121)
- [asarum oil results in increased abundance of Oils, Volatile] inhibits the reaction [[[Ovalbumin co-treated with Particulate Matter] results in increased leukocyte migration involved in inflammatory response] which results in increased eosinophil migration], in Lung, Eosinophils (PMID 35335934)
- Dexamethasone inhibits the reaction [[Ovalbumin co-treated with Particulate Matter] results in increased eosinophil migration], in Lung, Eosinophils (PMID 35335934)
- Dexamethasone inhibits the reaction [[[Ovalbumin co-treated with Particulate Matter] results in increased leukocyte migration involved in inflammatory response] which results in increased eosinophil migration], in Lung, Eosinophils (PMID 35335934)
- [Ovalbumin co-treated with Particulate Matter] results in increased eosinophil migration, in Lung, Eosinophils (PMID 35335934)
- [[Ovalbumin co-treated with Particulate Matter] results in increased leukocyte migration involved in inflammatory response] which results in increased eosinophil migration, in Lung, Eosinophils (PMID 35335934)
- Particulate Matter promotes the reaction [[Ovalbumin results in increased inflammatory response] which results in increased eosinophil migration], in Lung (PMID 31836503)
- Particulate Matter promotes the reaction [[Ovalbumin results in increased leukocyte migration involved in inflammatory response] which results in increased eosinophil migration], in Lung (PMID 32725971)
- TLR2 protein affects the reaction [Particulate Matter promotes the reaction [[Ovalbumin results in increased inflammatory response] which results in increased eosinophil migration]], in Lung (PMID 31836503)
- [Air Pollutants results in increased abundance of Particulate Matter] which affects epinephrine metabolic process, in Urine (PMID 33241196)
- [[Air Pollutants results in increased abundance of Particulate Matter] which affects epinephrine metabolic process] which results in increased abundance of Epinephrine, in Urine (PMID 33241196)
- [[Particulate Matter promotes the reaction [METTL3 protein results in increased metabolism of CDH1 mRNA]] which results in decreased expression of CDH1 mRNA] which results in increased epithelial to mesenchymal transition, in Lung (PMID 34735003)
- Particulate Matter results in increased epithelial to mesenchymal transition, in Lung (PMID 34735003, 37126650)
- Particulate Matter results in increased epithelial to mesenchymal transition, in Pulmonary Alveoli, Epithelial Cells, Cell Line (PMID 37126650)
- [Air Pollutants results in increased abundance of Particulate Matter] which results in decreased establishment of endothelial intestinal barrier, in Intestines (PMID 39979029)
- Particulate Matter results in decreased establishment of endothelial intestinal barrier, in Intestines (PMID 35176574)
- Particulate Matter affects exploration behavior (PMID 32450181)
- Particulate Matter results in decreased exploration behavior (PMID 28212893, 38739786)
- [Vehicle Emissions results in increased abundance of Particulate Matter] which affects exploration behavior (PMID 33525689)
- [Air Pollutants results in increased abundance of Particulate Matter] which results in decreased fat cell proliferation, in Body Regions (PMID 36858098)
- Particulate Matter results in increased fatty acid biosynthetic process, in Hippocampus, Neurons, Cell Line (PMID 30055298)
- [Particulate Matter results in increased fatty acid biosynthetic process] which results in increased abundance of alpha-Linolenic Acid, in Hippocampus, Neurons, Cell Line (PMID 30055298)
- [Air Pollutants results in increased abundance of Particulate Matter] which affects fatty acid metabolic process, in Liver (PMID 36858098)
- [[Air Pollutants results in increased abundance of Particulate Matter] which affects fatty acid metabolic process] which results in decreased abundance of Fatty Acids, Nonesterified, in Liver (PMID 36858098)
- Particulate Matter results in decreased follicle-stimulating hormone secretion, in Serum (PMID 29165613)
- Particulate Matter results in decreased germ cell development, in Testis (PMID 29165613)
- Particulate Matter results in increased glial cell activation, in Hippocampus (PMID 32450181)
- [Vehicle Emissions results in increased abundance of Particulate Matter] which results in decreased glial cell growth, in Corpus Callosum, Oligodendroglia (PMID 34214084)
- CCR2 gene mutant form promotes the reaction [Particulate Matter results in decreased glucose homeostasis], in Plasma (PMID 28253935)
- CCR2 gene mutant form promotes the reaction [[Particulate Matter results in decreased glucose homeostasis] which results in increased abundance of Blood Glucose], in Plasma (PMID 28253935)
- [Dietary Fats co-treated with Particulate Matter] results in decreased glucose homeostasis, in Blood (PMID 27128347)
- [[Dietary Fats co-treated with Particulate Matter] results in decreased glucose homeostasis] which results in increased abundance of Blood Glucose, in Blood (PMID 27128347)
- N-(3,5-bis(trifluoromethyl)phenyl)-5-chloro-2-hydroxybenzamide inhibits the reaction [Particulate Matter affects glucose homeostasis], in Blood (PMID 29635361)
- N-(3,5-bis(trifluoromethyl)phenyl)-5-chloro-2-hydroxybenzamide inhibits the reaction [[Particulate Matter affects glucose homeostasis] which results in increased abundance of Blood Glucose], in Blood (PMID 29635361)
- Particulate Matter affects glucose homeostasis, in Blood (PMID 29635361)
- [Particulate Matter affects glucose homeostasis] which results in increased abundance of Blood Glucose, in Blood (PMID 29635361)
- Particulate Matter results in decreased glucose homeostasis, in Plasma (PMID 28253935)
- [Particulate Matter results in decreased glucose homeostasis] which results in increased abundance of Blood Glucose, in Plasma (PMID 28253935)
- [Air Pollutants results in increased abundance of Particulate Matter] which affects glucose import, in Adipose Tissue, Brown (PMID 32780721, 33241196)
- [[Air Pollutants results in increased abundance of Particulate Matter] which affects glucose import] which results in decreased import of Deoxyglucose analog, in Adipose Tissue, Brown (PMID 33241196)
- [[Air Pollutants results in increased abundance of Particulate Matter] which affects glucose import] which results in decreased uptake of Glucose, in Adipose Tissue, Brown (PMID 32780721)
- [Air Pollutants results in increased abundance of Particulate Matter] which affects glucose metabolic process, in Blood (PMID 39002939)
- [[Air Pollutants results in increased abundance of Particulate Matter] which affects glucose metabolic process] which results in increased abundance of Glucose, in Blood (PMID 39002939)
- [[Air Pollutants results in increased abundance of Particulate Matter] which results in increased susceptibility to Dietary Fats] which affects glucose metabolic process, in Blood (PMID 37062408)
- [[[Air Pollutants results in increased abundance of Particulate Matter] which results in increased susceptibility to Dietary Fats] which affects glucose metabolic process] which results in increased abundance of Glucose, in Blood (PMID 37062408)
- andrographolide inhibits the reaction [[[Tobacco Smoke Pollution results in increased abundance of Particulate Matter] which affects glucose metabolic process] which results in increased abundance of Blood Glucose], in Serum (PMID 37987454)
- NLRP3 protein affects the reaction [[[[Air Pollutants results in increased abundance of Particulate Matter] which results in increased susceptibility to Dietary Fats] which affects glucose metabolic process] which results in increased abundance of Glucose], in Blood (PMID 37062408)
- [[Tobacco Smoke Pollution results in increased abundance of Particulate Matter] which affects glucose metabolic process] which results in increased abundance of Blood Glucose, in Serum (PMID 37987454)
- [Air Pollutants results in increased abundance of Particulate Matter] affects the reaction [PRKAA2 protein affects glutathione biosynthetic process], in Lung (PMID 29753072)
- [Air Pollutants results in increased abundance of Particulate Matter] affects the reaction [PRKAA2 protein affects glutathione biosynthetic process], in Heart (PMID 29753072)
- [Air Pollutants results in increased abundance of Particulate Matter] which affects glutathione biosynthetic process, in Lung (PMID 29753072)
- [Air Pollutants results in increased abundance of Particulate Matter] which affects glutathione biosynthetic process, in Heart (PMID 29753072)
- PRKAA2 protein affects the reaction [[Air Pollutants results in increased abundance of Particulate Matter] which affects glutathione biosynthetic process], in Lung (PMID 29753072)
- PRKAA2 protein affects the reaction [[Air Pollutants results in increased abundance of Particulate Matter] which affects glutathione biosynthetic process], in Heart (PMID 29753072)
- [Air Pollutants results in increased abundance of Particulate Matter] which affects glutathione metabolic process, in Lung (PMID 33780121, 35795853)
- [[Air Pollutants results in increased abundance of Particulate Matter] which affects glutathione metabolic process] which results in decreased abundance of Glutathione, in Lung (PMID 33780121, 35795853)
- [[Air Pollutants results in increased abundance of Particulate Matter] which co-treated with Lipopolysaccharides] affects glutathione metabolic process, in Spleen (PMID 35098763)
- [[Air Pollutants results in increased abundance of Particulate Matter] which co-treated with Lipopolysaccharides] affects glutathione metabolic process, in Kidney (PMID 35098763)
- [[[Air Pollutants results in increased abundance of Particulate Matter] which co-treated with Lipopolysaccharides] affects glutathione metabolic process] which results in decreased abundance of Glutathione, in Spleen (PMID 35098763)
- [[[Air Pollutants results in increased abundance of Particulate Matter] which co-treated with Lipopolysaccharides] affects glutathione metabolic process] which results in decreased abundance of Glutathione, in Kidney (PMID 35098763)
- [Air Pollutants results in increased abundance of Particulate Matter] which results in increased glutathione metabolic process, in Neural Stem Cells, Cell Line, Tumor (PMID 35608139)
- [[Air Pollutants results in increased abundance of Particulate Matter] which results in increased glutathione metabolic process] which results in decreased abundance of Glutathione, in Neural Stem Cells, Cell Line, Tumor (PMID 35608139)
- [chelex results in decreased abundance of Metals] inhibits the reaction [Particulate Matter results in increased glutathione metabolic process], in Lung (PMID 26735168)
- [chelex results in decreased abundance of Metals] inhibits the reaction [[Particulate Matter results in increased glutathione metabolic process] which results in decreased abundance of Glutathione], in Lung (PMID 26735168)
- Particulate Matter results in increased glutathione metabolic process, in Lymphocytes (PMID 27128347)
- Particulate Matter results in increased glutathione metabolic process, in Lung (PMID 26735168)
- Particulate Matter results in increased glutathione metabolic process, in Heart (PMID 35285579)
- [Particulate Matter results in increased glutathione metabolic process] which results in decreased abundance of Glutathione, in Lymphocytes (PMID 27128347)
- [Particulate Matter results in increased glutathione metabolic process] which results in decreased abundance of Glutathione, in Lung (PMID 26735168)
- [Particulate Matter results in increased glutathione metabolic process] which results in decreased abundance of Glutathione, in Heart (PMID 35285579)
- salvianolic acid B inhibits the reaction [[[Air Pollutants results in increased abundance of Particulate Matter] which affects glutathione metabolic process] which results in decreased abundance of Glutathione], in Lung (PMID 35795853)
- SOD3 protein inhibits the reaction [Particulate Matter results in increased glutathione metabolic process], in Lymphocytes (PMID 27128347)
- SOD3 protein inhibits the reaction [[Particulate Matter results in increased glutathione metabolic process] which results in decreased abundance of Glutathione], in Lymphocytes (PMID 27128347)
- ST2825 inhibits the reaction [[[Air Pollutants results in increased abundance of Particulate Matter] which affects glutathione metabolic process] which results in decreased abundance of Glutathione], in Lung (PMID 35795853)
- [Streptozocin co-treated with Particulate Matter] affects glutathione metabolic process, in Lung (PMID 23147376)
- undecan-2-one inhibits the reaction [Particulate Matter results in increased glutathione metabolic process], in Heart (PMID 35285579)
- undecan-2-one inhibits the reaction [[Particulate Matter results in increased glutathione metabolic process] which results in decreased abundance of Glutathione], in Heart (PMID 35285579)
- Particulate Matter results in decreased glutathione peroxidase activity, in Lung (PMID 30641076)
- [Air Pollutants results in increased abundance of Particulate Matter] which affects glycerophospholipid metabolic process, in Liver (PMID 36858098)
- [[Air Pollutants results in increased abundance of Particulate Matter] which affects glycerophospholipid metabolic process] which results in increased abundance of lysophosphatidylethanolamine, in Liver (PMID 36858098)
- [[Air Pollutants results in increased abundance of Particulate Matter] which affects glycerophospholipid metabolic process] which results in increased abundance of Phosphatidic Acids, in Liver (PMID 36858098)
- [[Air Pollutants results in increased abundance of Particulate Matter] which affects glycerophospholipid metabolic process] which results in increased abundance of Phosphatidylcholines, in Liver (PMID 36858098)
- [[Air Pollutants results in increased abundance of Particulate Matter] which affects glycerophospholipid metabolic process] which results in increased abundance of phosphatidylethanolamine, in Liver (PMID 36858098)
- [[Air Pollutants results in increased abundance of Particulate Matter] which affects glycerophospholipid metabolic process] which results in increased abundance of Phosphatidylinositols, in Liver (PMID 36858098)
- [[Air Pollutants results in increased abundance of Particulate Matter] which affects glycerophospholipid metabolic process] which results in increased abundance of Phosphatidylserines, in Liver (PMID 36858098)
- [Air Pollutants results in increased abundance of Particulate Matter] which affects glycogen metabolic process, in Liver (PMID 32780721)
- [[Air Pollutants results in increased abundance of Particulate Matter] which affects glycogen metabolic process] which results in decreased abundance of Glycogen, in Liver (PMID 32780721)
- Particulate Matter results in increased heterotypic cell-cell adhesion, in Alveolar Epithelial Cells (PMID 30447258)
- VCAM1 protein inhibits the reaction [Particulate Matter results in increased heterotypic cell-cell adhesion], in Alveolar Epithelial Cells (PMID 30447258)
- Particulate Matter affects hippocampus development, in Hippocampus (PMID 28087836)
- Melatonin inhibits the reaction [[Particulate Matter co-treated with Dietary Fats] results in increased histone H3K9 demethylase activity], in Testis, Spermatozoa (PMID 37994397)
- [Particulate Matter co-treated with Dietary Fats] results in increased histone H3K9 demethylase activity, in Testis, Spermatozoa (PMID 37994397)
- [Air Pollutants results in increased abundance of Particulate Matter] which affects host-mediated regulation of intestinal microbiota composition, in Intestines (PMID 39979029)
- [[Air Pollutants results in increased abundance of Particulate Matter] which co-treated with Ovalbumin] results in increased IgE immunoglobulin complex, circulating, in Serum (PMID 32846909)
- Particulate Matter promotes the reaction [Ovalbumin results in increased IgE immunoglobulin complex, circulating], in Serum (PMID 30969813)
- [[Coal results in increased abundance of Particulate Matter] which co-treated with OVA protein] results in increased immunoglobulin production involved in immunoglobulin-mediated immune response, in Serum (PMID 30713661)
- [Vehicle Emissions results in increased abundance of Particulate Matter] promotes the reaction [OVAL protein results in increased immunoglobulin production involved in immunoglobulin-mediated immune response], in Serum (PMID 24365139)
- Particulate Matter results in increased inflammatory cell apoptotic process, in Pulmonary Alveoli, Macrophages (PMID 32873817)
- [[Air Pollutants results in increased abundance of Particulate Matter] which co-treated with Lipopolysaccharides] results in increased inflammatory response, in Spleen (PMID 35098763)
- [[Air Pollutants results in increased abundance of Particulate Matter] which co-treated with Lipopolysaccharides] results in increased inflammatory response, in Intestines (PMID 35098763)
- [[Air Pollutants results in increased abundance of Particulate Matter] which co-treated with Lipopolysaccharides] results in increased inflammatory response, in Kidney (PMID 35098763)
- [Air Pollutants results in increased abundance of Particulate Matter] which results in increased inflammatory response, in Lung (PMID 30682754, 38698414)
- [Air Pollutants results in increased abundance of Particulate Matter] which results in increased inflammatory response, in Pulmonary Artery (PMID 30682754)
- [Air Pollutants results in increased abundance of Particulate Matter] which results in increased inflammatory response, in Skin (PMID 29731195)
- [Air Pollutants results in increased abundance of Particulate Matter] which results in increased inflammatory response, in Bronchi, Epithelial Cells (PMID 29621558)
- [Air Pollutants results in increased abundance of Particulate Matter] which results in increased inflammatory response, in Hypothalamus (PMID 25358444)
- [Air Pollutants results in increased abundance of Particulate Matter] which results in increased inflammatory response, in Blood (PMID 24886175, 25358444)
- [Air Pollutants results in increased abundance of Particulate Matter] which results in increased inflammatory response, in Viscera, Adipose Tissue (PMID 25358444)
- [Air Pollutants results in increased abundance of Particulate Matter] which results in increased inflammatory response, in Intestines (PMID 35098763)
- [[Air Pollutants results in increased abundance of Particulate Matter] which results in increased inflammatory response] which results in increased abundance of oxidized-L-alpha-1-palmitoyl-2-arachidonoyl-sn-glycero-3-phosphorylcholine, in Hypothalamus (PMID 25358444)
- [[Air Pollutants results in increased abundance of Particulate Matter] which results in increased inflammatory response] which results in increased monocyte migration into blood stream, in Blood (PMID 25358444)
- Berberine inhibits the reaction [[Particulate Matter results in increased inflammatory response] which affects leukocyte homeostasis], in Blood (PMID 37839514)
- Berberine inhibits the reaction [[Particulate Matter results in increased inflammatory response] which affects lymphocyte homeostasis], in Blood (PMID 37839514)
- N-(1,2,3,5,6,7-hexahydro-S-indacen-4-ylcarbamoyl)-4-(2-hydroxy-2-propanyl)-2-furansulfonamide inhibits the reaction [Particulate Matter results in increased inflammatory response], in Lung (PMID 32996690)
- N-(3,5-bis(trifluoromethyl)phenyl)-5-chloro-2-hydroxybenzamide inhibits the reaction [[Air Pollutants results in increased abundance of Particulate Matter] which results in increased inflammatory response], in Blood (PMID 25358444)
- N-(3,5-bis(trifluoromethyl)phenyl)-5-chloro-2-hydroxybenzamide inhibits the reaction [[Air Pollutants results in increased abundance of Particulate Matter] which results in increased inflammatory response], in Viscera, Adipose Tissue (PMID 25358444)
- N-(3,5-bis(trifluoromethyl)phenyl)-5-chloro-2-hydroxybenzamide inhibits the reaction [[[Air Pollutants results in increased abundance of Particulate Matter] which results in increased inflammatory response] which results in increased monocyte migration into blood stream], in Blood (PMID 25358444)
- Particulate Matter affects inflammatory response (PMID 24045146)
- Particulate Matter promotes the reaction [Ovalbumin results in increased inflammatory response], in Lung (PMID 31836503)
- Particulate Matter promotes the reaction [[Ovalbumin results in increased inflammatory response] which results in increased leukocyte migration involved in inflammatory response], in Lung (PMID 31836503)
- Particulate Matter promotes the reaction [[Ovalbumin results in increased inflammatory response] which results in increased lymphocyte migration], in Lung (PMID 31836503)
- Particulate Matter promotes the reaction [[Ovalbumin results in increased inflammatory response] which results in increased mononuclear cell migration], in Lung (PMID 31836503)
- Particulate Matter promotes the reaction [[Ovalbumin results in increased inflammatory response] which results in increased neutrophil migration], in Lung (PMID 31836503)
- Particulate Matter results in increased inflammatory response, in Blood (PMID 37839514)
- Particulate Matter results in increased inflammatory response, in Lung (PMID 30963444, 31018152, 31884678)
- Particulate Matter results in increased inflammatory response, in Heart (PMID 31313453)
- Particulate Matter results in increased inflammatory response, in Hypothalamus (PMID 32569800)
- Particulate Matter results in increased inflammatory response, in Olfactory Bulb (PMID 32569800)
- Particulate Matter results in increased inflammatory response, in Bronchi (PMID 34757175)
- Particulate Matter results in increased inflammatory response, in Pulmonary Alveoli (PMID 34757175)
- Particulate Matter results in increased inflammatory response, in Skin (PMID 39029221)
- [Particulate Matter results in increased inflammatory response] which affects leukocyte homeostasis, in Blood (PMID 37839514)
- [Particulate Matter results in increased inflammatory response] which affects lymphocyte homeostasis, in Blood (PMID 37839514)
- [Particulate Matter results in increased inflammatory response] which results in increased neutrophil migration, in Lung (PMID 30963444)
- PPARG protein promotes the reaction [Particulate Matter affects inflammatory response], in Bronchi (PMID 35670047)
- [PRKAA2 protein affects the susceptibility to [Air Pollutants results in increased abundance of Particulate Matter]] which affects inflammatory response, in Lung (PMID 29753072)
- TLR2 protein affects the reaction [Particulate Matter promotes the reaction [Ovalbumin results in increased inflammatory response]], in Lung (PMID 31836503)
- TLR2 protein affects the reaction [Particulate Matter promotes the reaction [[Ovalbumin results in increased inflammatory response] which results in increased leukocyte migration involved in inflammatory response]], in Lung (PMID 31836503)
- TLR2 protein affects the reaction [Particulate Matter promotes the reaction [[Ovalbumin results in increased inflammatory response] which results in increased lymphocyte migration]], in Lung (PMID 31836503)
- TLR2 protein affects the reaction [Particulate Matter promotes the reaction [[Ovalbumin results in increased inflammatory response] which results in increased mononuclear cell migration]], in Lung (PMID 31836503)
- TLR2 protein affects the reaction [Particulate Matter promotes the reaction [[Ovalbumin results in increased inflammatory response] which results in increased neutrophil migration]], in Lung (PMID 31836503)
- [Vehicle Emissions results in increased abundance of Particulate Matter] which results in increased inflammatory response, in Lung (PMID 25389146)
- Particulate Matter promotes the reaction [OVAL protein results in increased inflammatory response to antigenic stimulus], in Lung (PMID 28495853)
- [Vehicle Emissions results in increased abundance of Particulate Matter] promotes the reaction [OVAL protein results in increased inflammatory response to antigenic stimulus], in Lung (PMID 24365139)
